MNXR102578: CDP-Diacylglycerol-Glycerol-3-Phosphate 3-Phosphatidyltransferase

Reaction: CMP (MNXM1103302) + Phosphatidyl glycerol phosphate (homo sapiens) (MNXM1107735) + H(+) (MNXM1) = CDP diacylglycerol (homo sapiens) (MNXM1104245) + sn-glycerol 3-phosphate (MNXM66)
Mass and charge balanced.
Compounds:
- CMP (MNXM1103302; chebi:60377), C9H12N3O8P, charge -2, SMILES NC1=NC(=O)N([C@@H]2O[C@H](COP(=O)([O-])[O-])[C@@H](O)[C@H]2O)C=C1
- Phosphatidyl glycerol phosphate (homo sapiens) (MNXM1107735; biggM:pgp_hs), C8H11O13P2*2, charge -3, SMILES [*]C(=O)OCC(COP(=O)([O-])OCC(O)COP(=O)([O-])[O-])OC([*])=O
- H(+) (MNXM1; mnx:PROTON), H, charge 1, SMILES [H+]
- CDP diacylglycerol (homo sapiens) (MNXM1104245; biggM:cdpdag_hs), C14H17N3O15P2*2, charge -2, SMILES [*]C(=O)OC[C@H](COP(=O)([O-])OP(=O)([O-])OC[C@H]1O[C@@H](N2C=CC(N)=NC2=O)[C@H](O)[C@@H]1O)OC([*])=O
- sn-glycerol 3-phosphate (MNXM66; chebi:57597), C3H7O6P, charge -2, SMILES O=P([O-])([O-])OC[C@H](O)CO

The same reaction in each source database:
- BiGG HMR_0582 (CDP-Diacylglycerol-Glycerol-3-Phosphate 3-Phosphatidyltransferase): CMP C9H12N3O8P + H+ + Phosphatidyl glycerol phosphate (homo sapiens) = Glycerol 3-phosphate + CDP diacylglycerol (homo sapiens)
- BiGG PGPPT (Phosphatidyl-CMP: glycerophosphate phosphatidyltransferase): CMP C9H12N3O8P + H+ + Phosphatidyl glycerol phosphate (homo sapiens) = Glycerol 3-phosphate + CDP diacylglycerol (homo sapiens)
